Glycan: Zwitterionic glycosphingolipid 1
KEGG glycan G12803
Also called: ZGL1; (GlcN)1 (Cer)1 (Ino-P)1

[Properties]
- Composition: (GlcN)1 (Cer)1 (Ino-P)1

[Cross-references]
- GlyTouCan: G94923PG
- JCGGDB: JCGG-STR025316

[References]
- Aoki K et al. Structural elucidation of novel phosphocholine-containing glycosylinositol-phosphoceramides in filamentous fungi and their induction of cell death of cultured rice cells. Biochem J 378:461-72 (2004) PMID:14583095
